Organism: Homo sapiens
Source: UniProt family, family

Members (2):
- HAO1, HAO2

Category: FMN-dependent alpha-hydroxy acid dehydrogenase